Causal activity model. Organism: Mus musculus.

1. activity of Cfap70 [PMID 37352829]
   is causally upstream of or within single fertilization [PMID 37352829]
2. activity of Cfap70 [PMID 37352829]
   is causally upstream of or within protein-containing complex assembly [PMID 37352829]
3. activity of Cfap70 [PMID 37352829]
   is causally upstream of or within gene expression [PMID 37352829]
4. activity of Cfap70 [PMID 37352829]
   is causally upstream of or within sperm flagellum assembly [PMID 37352829]

Gene products: Cfap70

Model: Cfap70 mouse PMID:37352829